4-n-butyl-1-(4-(2-methylphenyl)-4-oxo-1-butyl)-piperidine hydrogen chloride
organism not stated, Comparative Toxicogenomics Database, MeSH C456520

Interactions in context:
- 4-n-butyl-1-(4-(2-methylphenyl)-4-oxo-1-butyl)-piperidine hydrogen chloride binds to and results in increased activity of CHRM1 protein (PMID 21682298)
